Stevioside (cpd06085) in ModelSEED biochemistry

formula C38H60O18, charge 0, mass 804.0; SMILES C=C1C[C@@]23CC[C@H]4[C@@](C)(CCC[C@@]4(C)C(=O)O[C@@H]4O[C@H](CO)[C@@H](O)[C@H](O)[C@H]4O)[C@@H]2CC[C@]1(O[C@@H]1O[C@H](CO)[C@@H](O)[C@H](O)[C@H]1O[C@@H]1O[C@H](CO)[C@@H](O)[C@H](O)[C@H]1O)C3; InChIKey UEDUENGHJMELGK-HYDKPPNVSA-N

Synonyms: 1-O-{13alpha-[(2-O-beta-D-glucopyranosyl-beta-D-glucopyranosyl)oxy]-18-oxo-5beta,8alpha,9beta,10alpha-kaur-16-en-18-yl}-beta-D-glucopyranose; 13-[(2-O-beta-D-glucopyranosyl-beta-D-glucopyranosyl)oxy]kaur-16-en-18-oic acid beta-D-glucopyranosyl ester; steviosin

KEGG C09189; ChEBI 9271

Formed in:
- ent-Kaurene => Stevioside (rxn11910)
- UDP-glucose + 13-O-beta-sophorosyl-steviol <=> UDP + Stevioside (rxn55118)
- UDP-glucose + 1-o-[(5 <=> UDP + H+ + Stevioside (rxn55119)
Consumed in:
- UDP-glucose + Stevioside <=> UDP + H+ + 19-O-beta-glucopyranosyl-13-O-(beta-glucopyranosyl(1-2)-beta-glucopyranosyl(1-3))-beta-glucopyranosyl-13-hydroxykaur-16-en-19-oic acid (rxn55120)
- UDP-glucose + Stevioside <=> UDP + H+ + rebaudioside E (rxn55121)